Organism: Clostridium pasteurianum

Member: Pyridoxal 5'-phosphate synthase subunit PdxS, gene pdxS, UniProt P81356, EC 4.3.3.6
  aldehydo-D-ribose 5-phosphate + D-glyceraldehyde 3-phosphate + L-glutamine = pyridoxal 5'-phosphate + L-glutamate + phosphate + 3 H2O + H(+) [RHEA:31507]
  Evidence for the pathway: by sequence model

Pathway: pyridoxal 5'-phosphate biosynthesis (cofactor biosynthesis) in Clostridium pasteurianum.
